EC 2.3.1.65, bile acid-CoA:amino acid N-acyltransferase (SABIO-RK enzyme)
Other names: choloyl-CoA:glycine N-choloyltransferase; glycine---taurine N-acyltransferase; amino acid N-choloyltransferase; BAT; glycine N-choloyltransferase; BACAT; cholyl-CoA glycine-taurine N-acyltransferase; cholyl-CoA:taurine N-acyltransferase
Class: Transferases > Acyltransferases > Acyltransferases

Reactions measured:
- Glycine + Choloyl-CoA <-> Coenzyme A + Glycocholate
- Taurine + Choloyl-CoA <-> Coenzyme A + Taurocholate
- Glycine + Chenodeoxyglycocholoyl-CoA <-> Coenzyme A + Chenodeoxyglycocholate
- Taurine + Chenodeoxycholoyl-CoA <-> Coenzyme A + Taurochenodeoxycholate
- Glycine + Chenodeoxycholoyl-CoA <-> Coenzyme A + Glycochenodeoxycholate
- Glycine + Deoxycholoyl-CoA <-> Coenzyme A + Glycodeoxycholate
- Taurine + Deoxycholoyl-CoA <-> Coenzyme A + Deoxycholoyltaurine
- Glycine + Lithocholoyl-CoA <-> Coenzyme A + Glycolithocholate
- Taurine + Lithocholoyl-CoA <-> Coenzyme A + Lithocholyltaurine
- beta-Alanine + Deoxycholoyl-CoA <-> Coenzyme A + Deoxycholoyl-3-aminopropanoic acid
- Deoxycholoyl-CoA + Aminomethanesulfonate <-> Coenzyme A + Deoxycholoyl-aminomethanesulfonate
- Choloyl-CoA + 2-Fluoro-3-aminopropanoate <-> Coenzyme A + 3alpha,7alpha,12alpha-trihydroxy-5beta-cholan-24-oyl-2-fluoro-3-aminopropanoate
- Glycine + Arachidonyl-CoA <-> Coenzyme A + N-Arachidonoylglycine